Organism: Mycobacterium avium (strain 104)

Member: Glucose-6-phosphate isomerase, gene pgi (MAV_1068), UniProt A0QBN4, EC 5.3.1.9
  alpha-D-glucose 6-phosphate = beta-D-fructose 6-phosphate [RHEA:11816]
  Location: Cytoplasm
  Function: Catalyzes the reversible isomerization of glucose-6-phosphate to fructose-6-phosphate.
  Evidence for the pathway: by sequence model
Member: Triosephosphate isomerase, gene tpiA (MAV_3339), UniProt A0QHY3, EC 5.3.1.1
  D-glyceraldehyde 3-phosphate = dihydroxyacetone phosphate [RHEA:18585]
  Location: Cytoplasm
  Evidence for the pathway: by sequence model

Pathway: gluconeogenesis (carbohydrate biosynthesis) in Mycobacterium avium (strain 104).
